# ds
Organism: Drosophila melanogaster
Protein name: Protein dachsous

Ligands in cell-cell communication lists:
- ft (Cadherin-related tumor suppressor): listed by FlyPhoneDB, FlyPhoneDB2; other; high rank; annotation